Curated model of A. baumannii ATCC 19606 (BioModels MODEL2406250008): Fatty acid biosynthesis (pentadecenoic acid
Organism: Acinetobacter baumannii ATCC 19606 = CIP 70.34 = JCM 6841
1 reaction and 8 genes.

1. synthesis of pentadecenoyl-[acyl-carrier protein], EC 1.1.1.100, 1.3.1.9, 2.3.1.41, 2.3.1.180, 4.2.1.-
   Propanoyl-[acyl-carrier protein] + 6 Malonyl-[acyl-carrier protein] + 11 NADPH => 11 NADP+ + Pentadecenoyl-[acyl-carrier protein] + 6 CO2 + 6 Acyl-carrier protein  (cytoplasm)
   Genes: PROKKA_03462 and PROKKA_00604 and (PROKKA_03267 or PROKKA_02588 or PROKKA_02772 or PROKKA_00377) and PROKKA_00091 and PROKKA_02657

Genes: PROKKA_03462, PROKKA_00604, PROKKA_03267, PROKKA_02588, PROKKA_02772, PROKKA_00377, PROKKA_00091, PROKKA_02657